GTP + ATP = 3',3'-cGAMP + 2 diphosphate
Rhea reaction RHEA:35647

Left side:
- GTP [GTP(4−)]: CHEBI:37565; formula C10H12N5O14P3, charge -4; SMILES Nc1nc2c(ncn2[C@@H]2O[C@H](COP(=O)([O-])OP(=O)([O-])OP(=O)([O-])[O-])[C@@H](O)[C@H]2O)c(=O)[nH]1
- ATP [ATP(4−)]: CHEBI:30616; formula C10H12N5O13P3, charge -4; SMILES Nc1ncnc2c1ncn2[C@@H]1O[C@H](COP(=O)([O-])OP(=O)([O-])OP(=O)([O-])[O-])[C@@H](O)[C@H]1O
Right side:
- 3',3'-cGAMP [c-GMP-AMP(2−)]: CHEBI:71501; formula C20H22N10O13P2, charge -2; SMILES Nc1nc2c(ncn2[C@@H]2O[C@@H]3COP(=O)([O-])O[C@H]4[C@@H](O)[C@H](n5cnc6c(N)ncnc65)O[C@@H]4COP(=O)([O-])O[C@H]3[C@H]2O)c(=O)[nH]1
- 2 x diphosphate [diphosphate(3−)]: CHEBI:33019; formula HO7P2, charge -3; SMILES O=P([O-])([O-])OP(=O)([O-])O
Reaction SMILES (left to right): NC1=NC2=C(N=CN2[C@@H]2O[C@H](COP(=O)([O-])OP(=O)([O-])OP(=O)([O-])[O-])[C@@H](O)[C@H]2O)C(=O)N1.NC1=NC=NC2=C1N=CN2[C@@H]1O[C@H](COP(=O)([O-])OP(=O)([O-])OP(=O)([O-])[O-])[C@@H](O)[C@H]1O>>NC1=NC2=C(/N=C\N2[C@@H]2O[C@@H]3COP(=O)([O-])O[C@H]4[C@@H](O)[C@H](N5/C=N\C6=C5N=CN=C6N)O[C@@H]4COP(=O)([O-])O[C@H]3[C@H]2O)C(=O)N1.O=P([O-])([O-])OP(=O)([O-])O.O=P([O-])([O-])OP(=O)([O-])O
Status: approved, chemically balanced.
Gene Ontology function: GO:0140701 3',3'-cyclic GMP-AMP synthase activity
Cross-references: Reactome R-HSA-3244614.4

Enzymes curated in Swiss-Prot (8 proteins, 8 organisms):
- Bacteroides fragilis: cdnB, Cyclic GMP-AMP synthase (A0A853PXE5; physiological direction left-to-right; experimental; PMID:30787435)
- Bradyrhizobium diazoefficiens (strain JCM 10833 / BCRC 13528 / IAM 13628 / NBRC 14792 / USDA 110): cdnG, Cyclic dinucleotide synthase CdnG (Q89Y83; physiological direction left-to-right; experimental; PMID:34077735)
- Elizabethkingia meningoseptica (Chryseobacterium meningosepticum): cdnE01, Cyclic dipurine nucleotide synthase (P0DSP2; physiological direction left-to-right; experimental; PMID:30787435)
- Escherichia albertii: cdnB, Cyclic GMP-AMP synthase (P0DXA3; physiological direction left-to-right; experimental; PMID:30787435, PMID:34784509)
- Escherichia coli: dncV, Cyclic GMP-AMP synthase (Q6XGD8; physiological direction left-to-right; experimental; PMID:30837338)
- Escherichia coli (strain TW11681): dncV, Cyclic GMP-AMP synthase (P0DTF0; physiological direction left-to-right; experimental; PMID:36848932)
- Pseudomonas aeruginosa (strain BWHPSA011 / Pa011): cdnA, Cyclic GMP-AMP synthase (P0DX86; physiological direction left-to-right; experimental; PMID:30787435, PMID:36750095)
- Vibrio cholerae serotype O1 (strain ATCC 39315 / El Tor Inaba N16961): dncV, Cyclic GMP-AMP synthase (Q9KVG7; physiological direction left-to-right; experimental; PMID:22500802, PMID:25131990)

Literature: PMID:34077735, PMID:25131990, PMID:26300263
